MNXR106148: Resistance-Nodulation-Cell Division (RND)

Reaction: hydrogencarbonate [side 1] + Leukotriene F4 cytosol [side 2] + Glutathionyl-leuc4 [side 1] = hydrogencarbonate [side 2] + Leukotriene F4 cytosol [side 1] + Glutathionyl-leuc4 [side 2]
Mass and charge balanced. Transport between compartments.
EC numbers: 2.A.60.1.5

The same reaction in each source database:
- BiGG r2251 (Resistance-Nodulation-Cell Division (RND)): Bicarbonate [extracellular] + Leukotriene F4 cytosol [cytosol] + Glutathionyl-leuc4 [extracellular] = Bicarbonate [cytosol] + Leukotriene F4 cytosol [extracellular] + Glutathionyl-leuc4 [cytosol]
